avasimibe
organism not stated, Comparative Toxicogenomics Database, MeSH C423185

Avasimibe results in increased expression of:
- ABCC1, CYP3A4 (PMID 15333513)
